Relations of Homo sapiens LINC01165 in Comparative Toxicogenomics Database, through Pathway Commons

LINC01165 is affected by (+)-catechin [PMID 24763279].